Pathway figure: Known and Predicted Interactions between the Products of the 352 Genes Bound Preferentially by Pol II in Neuroepithelial CellsAnalysis was performed using STRING with a medium confidence score of 0.4 and all interaction methods available
Paper: Cell-Type-Specific Profiling of Gene Expression and Chromatin Binding without Cell Isolation: Assaying RNA Pol II Occupancy in Neural Stem Cells. Tony D. Southall, et al. Dev Cell. 2013 Jul 15;26(1):101-112. PMC3714590, Figure 5
Possible Homo sapiens genes, matched automatically to the figure's text: SHF, NOTUM, ACTB, TRAF4, RHO, EGFR, MMP2, GOT2, GCM2, PGD, CCS

Caption: Known and Predicted Interactions between the Products of the 352 Genes Bound Preferentially by Pol II in Neuroepithelial CellsAnalysis was performed using STRING with a medium confidence score of 0.4 and all interaction methods available. Clusters representing select signaling pathways, the eye determination pathway, glutathione S-transferases and carbohydrate metabolism genes are highlighted. Single nodes are not displayed.See also and .
